Protein: DDX19B (DEAD-box helicase 19B)
Species: Homo sapiens
Database: PhosphoSitePlus regulatory sites
Protein type: EC 3.6.4.13; Helicase; RNA-binding
UniProt: Q9UMR2

Modified sites with a known effect (1):
- S93 phosphorylation: SPLYSVKsFEELRLK | function: molecular association, regulation; intracellular localization | protein binding: NUP214 (disrupted) | note: localization at the nuclear pore, R-loop suppression | PMID 28314779
